Organism: Escherichia coli K-12 MG1655
Source: RegulonDB 14.5
Regulator type: transcription factor
Targets: 57 genes (29 activated, 27 repressed, 1 both)
Site symmetry: direct-repeat
Sequences: binding site in capitals, flanks in lower case

Regulated transcription units and genes:
- pgaABCD (promoter pgaAp): pgaA, partially deacetylated poly-β-1,6-N-acetyl-D-glucosamine export porin; pgaB, poly-β-1,6-N-acetyl-D-glucosamine N-deacetylase and β-1,6 glycoside hydrolase; pgaC, poly-N-acetyl-D-glucosamine synthase subunit PgaC; pgaD, poly-N-acetyl-D-glucosamine synthase subunit PgaD
    repressor when bound to P, site tgcatcggaaTTTACTGATTTAATTATTTTaatcctaatt at -31.5 from the transcription start; strong evidence (a person inferred or reviewed a computer inference of sequence function based on similarity to a consensus sequence.; binding of purified proteins; gene expression analysis). PMID 25667010
- cadBA (promoter cadBp, sigma70): cadB, lysine:cadaverine antiporter; cadA, lysine decarboxylase 1
    repressor; strong evidence (binding of purified proteins; gene expression analysis). PMID 29138484
- cadC (promoter cadCp, sigma70): cadC, DNA-binding transcriptional activator CadC
    repressor; strong evidence (binding of purified proteins; gene expression analysis). PMID 29138484
- speF-potE: speFL, leader peptide SpeFL; speF, inducible ornithine decarboxylase; potE, putrescine transporter PotE
    repressor; strong evidence (binding of purified proteins; gene expression analysis). PMID 29138484
- acrR: acrR, DNA-binding transcriptional repressor AcrR
    activator when bound to P, site acatacattcACAAATGTATGTAAATCTAAcgcctgtaaa at -31.5 from the first gene; strong evidence (automated inference based on sequence pattern discovery; high-throughput genomic selex-chip evidence; high-throughput expression microarray evidence). PMID 26332955
- fadE: fadE, acyl-CoA dehydrogenase
    activator when bound to P, site attatattgtAAACATATTGCTAAATGTTTttacatccac at -75.5 from the first gene; strong evidence (automated inference based on sequence pattern discovery; high-throughput genomic selex-chip evidence; high-throughput expression microarray evidence; chip-seq evidence used in manual assertion). PMID 26332955, 28061857
- gmhA: gmhA, D-sedoheptulose 7-phosphate isomerase
    activator when bound to P, site gtggatgtaaAAACATTTAGCAATATGTTTacaatataat at -164.5 from the first gene; strong evidence (automated inference based on sequence pattern discovery; high-throughput genomic selex-chip evidence; high-throughput expression microarray evidence; chip-seq evidence used in manual assertion). PMID 26332955, 28061857
- lpp: lpp, murein lipoprotein
    repressor when bound to P, site tcaacataaaAAACTTTGTGTAATACTTGTaacgctacat at -51.5 from the first gene; strong evidence (automated inference based on sequence pattern discovery; high-throughput genomic selex-chip evidence; high-throughput expression microarray evidence). PMID 26332955
- ompX: ompX, outer membrane protein X
    activator when bound to P, site gagtttcccaTTAATTTTTGATATATTTAAaacttaggac at -46.5 from the first gene; strong evidence (automated inference based on sequence pattern discovery; high-throughput genomic selex-chip evidence; high-throughput expression microarray evidence; chip-seq evidence used in manual assertion). PMID 26332955, 28061857
- pdhR: pdhR, DNA-binding transcriptional dual regulator PdhR
    activator when bound to P, site ctttgaaacgTTATATATGTCAAGTTGTTAaaatgtgcac at -141.5 from the first gene; strong evidence (automated inference based on sequence pattern discovery; high-throughput genomic selex-chip evidence; high-throughput expression microarray evidence). PMID 26332955
- rhtA: rhtA, L-threonine/L-homoserine exporter
    activator when bound to P, site gtcctaagttTTAAATATATCAAAAATTAAtgggaaactc at -306.5 from the first gene; strong evidence (automated inference based on sequence pattern discovery; high-throughput genomic selex-chip evidence; high-throughput expression microarray evidence; chip-seq evidence used in manual assertion). PMID 26332955, 28061857
- rob: rob, DNA-binding transcriptional dual regulator Rob
    activator when bound to P, site aatgcttgtaTTTCATATTGTTACCATTTTtatctattac at -206.5 from the first gene; strong evidence (automated inference based on sequence pattern discovery; high-throughput genomic selex-chip evidence; high-throughput expression microarray evidence). PMID 26332955
- sstT: sstT, serine/threonine:Na+ symporter
    activator when bound to P, site aaacactttgTTACATCCTGAAAGATGCGTcgacagaacg at -59.5 from the first gene; strong evidence (automated inference based on sequence pattern discovery; high-throughput genomic selex-chip evidence; high-throughput expression microarray evidence; chip-seq evidence used in manual assertion; high-throughput dna affinity purification (dap) sequencing). PMID 26332955, 28061857, 34824476
- tolC: tolC, outer membrane channel TolC
    activator when bound to P, site taatttctacATCGTTTTTGCCAAATGTAAcgggcaggtt at -239.5 from the first gene; strong evidence (automated inference based on sequence pattern discovery; high-throughput genomic selex-chip evidence; high-throughput expression microarray evidence). PMID 26332955
- tsgA: tsgA, putative transporter TsgA
    activator when bound to P, site tacctaatttTACGTATCTGAAATATATGTaacctgacga at -171.5 from the first gene; strong evidence (automated inference based on sequence pattern discovery; high-throughput genomic selex-chip evidence; high-throughput expression microarray evidence). PMID 26332955
- micF (promoter micFp2, sigma38): micF, small regulatory RNA MicF
    activator when bound to P, site atccaacacgAATATGATACTAAAACTTTTaagatgtttc at -206.5 from the transcription start; confirmed evidence (binding of purified proteins; a person inferred or reviewed a computer inference of sequence function based on similarity to a consensus sequence.; site mutation; gene expression analysis; high-throughput rna-seq evidence; chip-seq evidence used in manual assertion). PMID 11158569, 11812125, 16618701, 1695892, 28526842, 32108145, 28061857
    activator when bound to P, site taaaacttttAAGATGTTTCATTTATCGCTatagatgttt at -186.5 from the transcription start; confirmed evidence (binding of purified proteins; chip-exo evidence used in manual assertion; a person inferred or reviewed a computer inference of sequence function based on similarity to a consensus sequence.; site mutation; gene expression analysis; high-throughput rna-seq evidence; chip-seq evidence used in manual assertion; high-throughput dna affinity purification (dap) sequencing). PMID 11812125, 16618701, 1695892, 2656704, 28526842, 32108145, 28061857, 34824476
    activator when bound to P, site tttatcgctaTAGATGTTTCAAAATGTAAAtgcaagggaa at -165.5 from the transcription start; confirmed evidence (binding of purified proteins; chip-exo evidence used in manual assertion; a person inferred or reviewed a computer inference of sequence function based on similarity to a consensus sequence.; site mutation; gene expression analysis; high-throughput rna-seq evidence; chip-seq evidence used in manual assertion; high-throughput dna affinity purification (dap) sequencing). PMID 11812125, 16618701, 1695892, 2656704, 28526842, 32108145, 32576675, 28061857, 34824476
- ompF (promoter ompFp2, sigma38): ompF, outer membrane porin F
    repressor when bound to P, site gaaaccaaatCTTTATCTTTGTAGCACTTTcacggtagcg at -50.5 from the transcription start; confirmed evidence (site mutation; binding of purified proteins; automated inference based on similarity to consensus sequences; gene expression analysis; high-throughput rna-seq evidence; chip-seq evidence used in manual assertion; high-throughput genomic selex-chip evidence). PMID 10698756, 11158569, 11812125, 1648075, 16618701, 28526842, 7557323, 8113170, 8175665, 2553720, 2656631, 2656704, 9422609, 28061857, 26332955
    repressor when bound to P, site gttacatattTTTTCTTTTTGAAACCAAATctttatcttt at -70.5 from the transcription start; confirmed evidence (binding of purified proteins; chip-exo evidence used in manual assertion; site mutation; a person inferred or reviewed a computer inference of sequence function based on similarity to a consensus sequence.; binding of cellular extracts; gene expression analysis; high-throughput rna-seq evidence; chip-seq evidence used in manual assertion; high-throughput dna affinity purification (dap) sequencing; high-throughput genomic selex-chip evidence). PMID 10698756, 11158569, 11812125, 12366850, 16618701, 28526842, 7557323, 1736095, 2553720, 2656631, 2656704, 9422609, 28061857, 34824476, 26332955
    repressor when bound to P, site cgatcatcctGTTACGGAATATTACATTGCaacatttacg at -370.5 from the transcription start; strong evidence (binding of purified proteins; gene expression analysis; chip-seq evidence used in manual assertion). PMID 12366850, 1648075, 16618701, 8113170, 8175665, 28061857
    activator when bound to P, site gttacatattTTTTCTTTTTGAAACCAAATctttatcttt at -70.5 from the transcription start; confirmed evidence (binding of purified proteins; chip-exo evidence used in manual assertion; site mutation; a person inferred or reviewed a computer inference of sequence function based on similarity to a consensus sequence.; binding of cellular extracts; gene expression analysis; high-throughput rna-seq evidence; chip-seq evidence used in manual assertion; high-throughput dna affinity purification (dap) sequencing; high-throughput genomic selex-chip evidence). PMID 10698756, 11158569, 11812125, 12366850, 16618701, 28526842, 7557323, 1736095, 2553720, 2656631, 2656704, 9422609, 28061857, 34824476, 26332955
    activator when bound to P, site gaaaccaaatCTTTATCTTTGTAGCACTTTcacggtagcg at -50.5 from the transcription start; confirmed evidence (site mutation; binding of purified proteins; automated inference based on similarity to consensus sequences; gene expression analysis; high-throughput rna-seq evidence; chip-seq evidence used in manual assertion; high-throughput genomic selex-chip evidence). PMID 10698756, 11158569, 11812125, 1648075, 16618701, 28526842, 7557323, 8113170, 8175665, 2553720, 2656631, 2656704, 9422609, 28061857, 26332955
    activator when bound to P, site ttccttaaatTTTACTTTTGGTTACATATTttttcttttt at -90.5 from the transcription start; confirmed evidence (binding of purified proteins; chip-exo evidence used in manual assertion; a person inferred or reviewed a computer inference of sequence function based on similarity to a consensus sequence.; site mutation; gene expression analysis; high-throughput rna-seq evidence; chip-seq evidence used in manual assertion; high-throughput dna affinity purification (dap) sequencing; high-throughput genomic selex-chip evidence). PMID 10698756, 11158569, 11812125, 16618701, 28526842, 2553720, 2656631, 2656704, 9422609, 28061857, 34824476, 26332955
- csgDEFG (promoter csgDp3, sigma38): csgD, DNA-binding transcriptional dual regulator CsgD; csgE, curli assembly component CsgE; csgF, curli assembly component CsgF; csgG, curli secretion channel
    activator when bound to P, site aatataacgaGTTACATTTAGTTACATGTTtaacacttga at -49.5 from the transcription start; confirmed evidence (a person inferred or reviewed a computer inference of sequence function based on similarity to a consensus sequence.; binding of purified proteins; chip-exo evidence used in manual assertion; gene expression analysis; high-throughput rna-seq evidence; chip-seq evidence used in manual assertion; high-throughput dna affinity purification (dap) sequencing). PMID 15743952, 20466769, 28526842, 11717281, 28061857, 34824476
- bolA (promoter bolAp, sigma38): bolA, DNA-binding transcriptional dual regulator BolA
    repressor when bound to P, site aggacgaaacCTAAATATTTGTTGTTAAGCtgcaatggaa at -47.5 from the transcription start; strong evidence (a person inferred or reviewed a computer inference of sequence function based on similarity to a consensus sequence.; binding of purified proteins). PMID 10802181
- feoABC (promoter feoAp, sigma70): feoA, Fe(2+) transport protein A; feoB, Fe2+ transporter FeoB; feoC, Fe(2+) transport protein FeoC
    activator when bound to P, site ccggcaatatTTATCATTTCATTAACAACTgaaaccttaa at -178.0 from the transcription start; confirmed evidence (a person inferred or reviewed a computer inference of sequence function based on similarity to a consensus sequence.; binding of purified proteins; site mutation; gene expression analysis). PMID 32576675
- csgI: csgI, curli synthesis inhibitor
    repressor when bound to P; weak evidence (chip-exo evidence used in manual assertion; high-throughput rna-seq evidence). PMID 28526842
- htpX: htpX, protease HtpX
    repressor when bound to P, site ccgtaaatcaGATGCTACAAAATGTAAAGTtgtgtctttc at -121.0 from the first gene; strong evidence (a person inferred or reviewed a computer inference of sequence function based on similarity to a consensus sequence.; chip-exo evidence used in manual assertion; high-throughput rna-seq evidence). PMID 28526842
- nuoN: nuoN, NADH:quinone oxidoreductase subunit N
    repressor when bound to P, site ctgtttattcGCTGGCGATGTTACATCGCGcttacttcgg at -219.5 from the first gene; strong evidence (a person inferred or reviewed a computer inference of sequence function based on similarity to a consensus sequence.; chip-exo evidence used in manual assertion; high-throughput rna-seq evidence). PMID 28526842
- queE: queE, putative 7-carboxy-7-deazaguanine synthase QueE
    activator when bound to P, site ctgtaacagaATGTTAATAAGACATGATTGttgtggcagg at -61.5 from the first gene; strong evidence (a person inferred or reviewed a computer inference of sequence function based on similarity to a consensus sequence.; chip-exo evidence used in manual assertion; high-throughput rna-seq evidence; high-throughput dna affinity purification (dap) sequencing). PMID 28526842, 34824476
- galP: galP, galactose:H+ symporter
    repressor when bound to P, site tattcggtttTCACAGTTGTTACATTTCTTttcagtaaag at -204.0 from the first gene; strong evidence (a person inferred or reviewed a computer inference of sequence function based on similarity to a consensus sequence.; chip-exo evidence used in manual assertion; high-throughput rna-seq evidence; chip-seq evidence used in manual assertion). PMID 28526842, 28061857
- alx: alx, Mn2+ exporter Alx
    repressor when bound to P, site ttacctgcaaAGGGGAGTAACTTCATTGCCggtcgatcgt at -192.0 from the first gene; strong evidence (a person inferred or reviewed a computer inference of sequence function based on similarity to a consensus sequence.; chip-exo evidence used in manual assertion; high-throughput rna-seq evidence; chip-seq evidence used in manual assertion). PMID 28526842, 28061857
- znuA: znuA, Zn2+ ABC transporter periplasmic binding protein
    activator when bound to P, site cgattattggTCGCATTATGTTACATAAAAaaacgcttct at 2.5 from the first gene; strong evidence (a person inferred or reviewed a computer inference of sequence function based on similarity to a consensus sequence.; chip-exo evidence used in manual assertion; high-throughput rna-seq evidence; chip-seq evidence used in manual assertion). PMID 28526842, 28061857
- narUZYWV: narU, nitrate/nitrite transporter NarU; narZ, nitrate reductase Z subunit α; narY, nitrate reductase Z subunit β; narW, NarW, putative private chaperone for NarZ nitrate reductase subunit; narV, nitrate reductase Z subunit γ
    activator when bound to P, site tagcttgttaGTTACATTTAGTAACACATAtctggctact at -173.5 from the first gene; strong evidence (a person inferred or reviewed a computer inference of sequence function based on similarity to a consensus sequence.; high-throughput genomic selex-chip evidence; chip-exo evidence used in manual assertion; high-throughput expression microarray evidence; high-throughput rna-seq evidence; chip-seq evidence used in manual assertion; high-throughput dna affinity purification (dap) sequencing). PMID 26332955, 28526842, 28061857, 34824476
- malE: malE, maltose ABC transporter periplasmic binding protein
    repressor when bound to P, site acctcgccccAGGCTTTCGTTACATTTTGCagctgtacgc at -391.5 from the first gene; strong evidence (a person inferred or reviewed a computer inference of sequence function based on similarity to a consensus sequence.; chip-exo evidence used in manual assertion; high-throughput rna-seq evidence; chip-seq evidence used in manual assertion). PMID 28526842, 28061857
- copA: copA, Cu+ exporting P-type ATPase|soluble Cu+ chaperone
    repressor when bound to P; weak evidence (chip-exo evidence used in manual assertion; high-throughput rna-seq evidence). PMID 28526842
- yobB-exoX: yobB, putative carbon-nitrogen hydrolase family protein YobB; exoX, exonuclease X
    repressor when bound to P, site tatacagagtTACACTTTCTTACATAACGCctgctaaatt at -77.5 from the first gene; strong evidence (a person inferred or reviewed a computer inference of sequence function based on similarity to a consensus sequence.; chip-exo evidence used in manual assertion; gene expression analysis; chip-seq evidence used in manual assertion; high-throughput dna affinity purification (dap) sequencing). PMID 28526842, 28061857, 34824476
- fadL (promoter fadLp, sigma38): fadL, long-chain fatty acid outer membrane channel / bacteriophage T2 receptor
    repressor when bound to P, site gataagtgacCGAAATCACACTTAAAAATGatctaaaaca at -149.5 from the transcription start; strong evidence (a person inferred or reviewed a computer inference of sequence function based on similarity to a consensus sequence.; site mutation). PMID 1987139, 8413182
    repressor when bound to P, site atcgcgtttcTTAGATCATATTTGAAAAAAgatagaaaca at -60.5 from the transcription start; weak evidence (a person inferred or reviewed a computer inference of sequence function based on similarity to a consensus sequence.; gene expression analysis). PMID 8413182
    repressor when bound to P, site gttacagcacGTAACATAGTTTGTATAAAAataaatcatt at 69.5 from the transcription start; strong evidence (a person inferred or reviewed a computer inference of sequence function based on similarity to a consensus sequence.; gene expression analysis; high-throughput genomic selex-chip evidence). PMID 8413182, 26332955
    repressor when bound to P, site tcatgagccaGAAAACCCTGTTTACAAAGTctgctctcgc at 119.5 from the transcription start; strong evidence (a person inferred or reviewed a computer inference of sequence function based on similarity to a consensus sequence.; gene expression analysis; high-throughput genomic selex-chip evidence). PMID 8413182, 26332955
- ompC (promoter ompCp1, sigma70): ompC, outer membrane porin C
    activator when bound to P, site ttcccttgcaTTTACATTTTGAAACATCTAtagcgataaa at -88.5 from the transcription start; confirmed evidence (binding of purified proteins; chip-exo evidence used in manual assertion; a person inferred or reviewed a computer inference of sequence function based on similarity to a consensus sequence.; site mutation; gene expression analysis; high-throughput rna-seq evidence; chip-seq evidence used in manual assertion; high-throughput dna affinity purification (dap) sequencing). PMID 11812125, 12366850, 16618701, 1695892, 2656704, 28526842, 32108145, 32576675, 28061857, 34824476
    activator when bound to P, site aaacatctatAGCGATAAATGAAACATCTTaaaagtttta at -67.5 from the transcription start; confirmed evidence (binding of purified proteins; chip-exo evidence used in manual assertion; a person inferred or reviewed a computer inference of sequence function based on similarity to a consensus sequence.; site mutation; gene expression analysis; high-throughput rna-seq evidence; chip-seq evidence used in manual assertion; high-throughput dna affinity purification (dap) sequencing). PMID 11812125, 12366850, 16618701, 1695892, 2656704, 28526842, 32108145, 28061857, 34824476
    activator when bound to P, site gaaacatcttAAAAGTTTTAGTATCATATTcgtgttggat at -47.5 from the transcription start; confirmed evidence (binding of purified proteins; a person inferred or reviewed a computer inference of sequence function based on similarity to a consensus sequence.; site mutation; gene expression analysis; high-throughput rna-seq evidence; chip-seq evidence used in manual assertion). PMID 11158569, 11812125, 12366850, 16618701, 1695892, 28526842, 32108145, 28061857
- ompF (promoter ompFp, sigma70): ompF, outer membrane porin F
    activator when bound to P, site ttccttaaatTTTACTTTTGGTTACATATTttttcttttt at -90.5 from the transcription start; confirmed evidence (binding of purified proteins; chip-exo evidence used in manual assertion; a person inferred or reviewed a computer inference of sequence function based on similarity to a consensus sequence.; site mutation; gene expression analysis; high-throughput rna-seq evidence; chip-seq evidence used in manual assertion; high-throughput dna affinity purification (dap) sequencing; high-throughput genomic selex-chip evidence). PMID 10698756, 11158569, 11812125, 16618701, 28526842, 2553720, 2656631, 2656704, 9422609, 28061857, 34824476, 26332955
    activator when bound to P, site gaaaccaaatCTTTATCTTTGTAGCACTTTcacggtagcg at -50.5 from the transcription start; confirmed evidence (site mutation; binding of purified proteins; automated inference based on similarity to consensus sequences; gene expression analysis; high-throughput rna-seq evidence; chip-seq evidence used in manual assertion; high-throughput genomic selex-chip evidence). PMID 10698756, 11158569, 11812125, 1648075, 16618701, 28526842, 7557323, 8113170, 8175665, 2553720, 2656631, 2656704, 9422609, 28061857, 26332955
    activator when bound to P, site gttacatattTTTTCTTTTTGAAACCAAATctttatcttt at -70.5 from the transcription start; confirmed evidence (binding of purified proteins; chip-exo evidence used in manual assertion; site mutation; a person inferred or reviewed a computer inference of sequence function based on similarity to a consensus sequence.; binding of cellular extracts; gene expression analysis; high-throughput rna-seq evidence; chip-seq evidence used in manual assertion; high-throughput dna affinity purification (dap) sequencing; high-throughput genomic selex-chip evidence). PMID 10698756, 11158569, 11812125, 12366850, 16618701, 28526842, 7557323, 1736095, 2553720, 2656631, 2656704, 9422609, 28061857, 34824476, 26332955
    repressor when bound to P, site cgatcatcctGTTACGGAATATTACATTGCaacatttacg at -370.5 from the transcription start; strong evidence (binding of purified proteins; gene expression analysis; chip-seq evidence used in manual assertion). PMID 12366850, 1648075, 16618701, 8113170, 8175665, 28061857
    repressor when bound to P, site gttacatattTTTTCTTTTTGAAACCAAATctttatcttt at -70.5 from the transcription start; confirmed evidence (binding of purified proteins; chip-exo evidence used in manual assertion; site mutation; a person inferred or reviewed a computer inference of sequence function based on similarity to a consensus sequence.; binding of cellular extracts; gene expression analysis; high-throughput rna-seq evidence; chip-seq evidence used in manual assertion; high-throughput dna affinity purification (dap) sequencing; high-throughput genomic selex-chip evidence). PMID 10698756, 11158569, 11812125, 12366850, 16618701, 28526842, 7557323, 1736095, 2553720, 2656631, 2656704, 9422609, 28061857, 34824476, 26332955
    repressor when bound to P, site gaaaccaaatCTTTATCTTTGTAGCACTTTcacggtagcg at -50.5 from the transcription start; confirmed evidence (site mutation; binding of purified proteins; automated inference based on similarity to consensus sequences; gene expression analysis; high-throughput rna-seq evidence; chip-seq evidence used in manual assertion; high-throughput genomic selex-chip evidence). PMID 10698756, 11158569, 11812125, 1648075, 16618701, 28526842, 7557323, 8113170, 8175665, 2553720, 2656631, 2656704, 9422609, 28061857, 26332955
- bolA (promoter bolAp1, sigma70): bolA, DNA-binding transcriptional dual regulator BolA
    repressor when bound to P, site aggacgaaacCTAAATATTTGTTGTTAAGCtgcaatggaa at -47.5 from the transcription start; strong evidence (a person inferred or reviewed a computer inference of sequence function based on similarity to a consensus sequence.; binding of purified proteins). PMID 10802181
- nmpC (promoter nmpCp): nmpC, DLP12 prophage; putative outer membrane porin NmpC
    repressor when bound to P, site aatcaaacgaGAAACCAAAACTTACATCTTgaaataatca at -45.5 from the transcription start; confirmed evidence (chip-exo evidence used in manual assertion; site mutation; a person inferred or reviewed a computer inference of sequence function based on similarity to a consensus sequence.; high-throughput rna-seq evidence; chip-seq evidence used in manual assertion; high-throughput dna affinity purification (dap) sequencing). PMID 28526842, 8057841, 28061857, 34824476
- micF (promoter micFp1, sigma70): micF, small regulatory RNA MicF
    activator when bound to P, site tttatcgctaTAGATGTTTCAAAATGTAAAtgcaagggaa at -165.5 from the transcription start; confirmed evidence (binding of purified proteins; chip-exo evidence used in manual assertion; a person inferred or reviewed a computer inference of sequence function based on similarity to a consensus sequence.; site mutation; gene expression analysis; high-throughput rna-seq evidence; chip-seq evidence used in manual assertion; high-throughput dna affinity purification (dap) sequencing). PMID 11812125, 16618701, 1695892, 2656704, 28526842, 32108145, 32576675, 28061857, 34824476
    activator when bound to P, site taaaacttttAAGATGTTTCATTTATCGCTatagatgttt at -186.5 from the transcription start; confirmed evidence (binding of purified proteins; chip-exo evidence used in manual assertion; a person inferred or reviewed a computer inference of sequence function based on similarity to a consensus sequence.; site mutation; gene expression analysis; high-throughput rna-seq evidence; chip-seq evidence used in manual assertion; high-throughput dna affinity purification (dap) sequencing). PMID 11812125, 16618701, 1695892, 2656704, 28526842, 32108145, 28061857, 34824476
    activator when bound to P, site atccaacacgAATATGATACTAAAACTTTTaagatgtttc at -206.5 from the transcription start; confirmed evidence (binding of purified proteins; a person inferred or reviewed a computer inference of sequence function based on similarity to a consensus sequence.; site mutation; gene expression analysis; high-throughput rna-seq evidence; chip-seq evidence used in manual assertion). PMID 11158569, 11812125, 16618701, 1695892, 28526842, 32108145, 28061857
- csgDEFG (promoter csgDp1, sigma70): csgD, DNA-binding transcriptional dual regulator CsgD; csgE, curli assembly component CsgE; csgF, curli assembly component CsgF; csgG, curli secretion channel
    activator when bound to P, site aatataacgaGTTACATTTAGTTACATGTTtaacacttga at -49.5 from the transcription start; confirmed evidence (a person inferred or reviewed a computer inference of sequence function based on similarity to a consensus sequence.; binding of purified proteins; chip-exo evidence used in manual assertion; gene expression analysis; high-throughput rna-seq evidence; chip-seq evidence used in manual assertion; high-throughput dna affinity purification (dap) sequencing). PMID 15743952, 20466769, 28526842, 11717281, 28061857, 34824476
- flhDC (promoter flhDp, sigma70): flhD, DNA-binding transcriptional dual regulator FlhD; flhC, DNA-binding transcriptional dual regulator FlhC
    repressor when bound to P, site caaagtcatcGGGCATTATCTGAACATAAAacactatcaa at -145.5 from the transcription start; weak evidence (a person inferred or reviewed a computer inference of sequence function based on similarity to a consensus sequence.). PMID 7642497
    repressor when bound to P, site tcgatttaggAAAAATCTTAGATAAGTGTAaagacccatt at 18.5 from the transcription start; weak evidence (a person inferred or reviewed a computer inference of sequence function based on similarity to a consensus sequence.; chip-seq evidence used in manual assertion; high-throughput dna affinity purification (dap) sequencing). PMID 28061857, 34824476, 7642497
- sra (promoter srap, sigma38): sra, ribosome-associated protein Sra
    repressor when bound to P; weak evidence (gene expression analysis). PMID 11292794
- tppB (promoter tppBp, sigma70): dtpA, dipeptide/tripeptide:H+ symporter DtpA
    activator when bound to P, site tcagttatatGTAACAGATTATTACAAAGGacttgtctga at -45.5 from the transcription start; confirmed evidence (binding of purified proteins; chip-exo evidence used in manual assertion; gene expression analysis; high-throughput rna-seq evidence; chip-seq evidence used in manual assertion; high-throughput dna affinity purification (dap) sequencing; high-throughput genomic selex-chip evidence). PMID 15175316, 28526842, 28061857, 34824476, 26332955
- omrA (promoter omrAp): omrA, small regulatory RNA OmrA
    activator when bound to P, site accgacaattTACACACCTCGTTGCATTTCccttcattcc at -70.5 from the transcription start; strong evidence (a person inferred or reviewed a computer inference of sequence function based on similarity to a consensus sequence.; gene expression analysis; chip-seq evidence used in manual assertion). PMID 16359331, 28061857
- omrB (promoter omrBp): omrB, small regulatory RNA OmrB
    activator when bound to P, site aaagagattgCAAACCTTTGGTTACACTTTgcgaaacgct at -71.5 from the transcription start; strong evidence (a person inferred or reviewed a computer inference of sequence function based on similarity to a consensus sequence.; gene expression analysis; chip-seq evidence used in manual assertion). PMID 16359331, 28061857
- ecnB (promoter ecnBp, sigma38): ecnB, bacteriolytic entericidin B lipoprotein
    repressor when bound to P, site tttgctatagGCAAACATAAATAACATTACctaaaaggaa at 18.5 from the transcription start; weak evidence (a person inferred or reviewed a computer inference of sequence function based on similarity to a consensus sequence.). PMID 9677290

Regulon: OmpR regulon
The response regulator OmpR, for "Outer membrane protein Regulator," belongs to the two-component system EnvZ/OmpR EnvZ is an osmosensor histidine kinase and is known to be a transmembrane protein composed of three domains: an external sensory domain (amino terminal), a cytoplasmic transmitter domain (carboxyl terminal), and a transmembrane hydrophobic central domain. The sensor domain responds to changes in extracellular osmolarity. EnvZ and OmpR comprise a signal transduction system where the signal generated by the periplasmic receptor affects through a protein-protein interaction the EnvZ cytoplasmic component, which is transmitted via autophosphorylation of histidine kinase to the response regulator OmpR OmpR is localized preferentially at the nucleoid edges and close to the cell membrane under low-salt and acidic conditions [] Phosphorylated OmpR controls the transcriptional expression of several genes and operons whose products are involved in adaptation to changes in osmolarity, such as major outer membrane porins , and it negatively regulates the expression of flagella promotes biofilm formation increases curli gene expression increases expression of several drug exporter genes and confers increased beta-lactam resistance among other effects. When the genes csgD or ompR are overexpressed, the curli number is increased, with higher levels found in cells overexpressing the csgD gene, and there is not an additive effect on the curli number or structure in a strain overexpressing both the csgD and ompR genes.
Encoded by: ompR
Also called: OmpR; Kmt; Cry; OmpB; OmpR response regulator
Active forms: DNA-binding transcriptional dual regulator OmpR
Effectors bound in the interactions listed: P
